Possible Homo sapiens genes, matched automatically to the figure's text: NCALD, UBA1, VPS13D, PGAM5, MT-TA, MFN2
Possible Mus musculus genes, matched automatically to the figure's text: Ncald, Uba1, Vps13d, Pgam5, mt-Ta, Mfn2

Caption: Mitochondrial dysfunction in spinal muscular atrophy. 1. Following mitochondrial stress (e.g., hypoxia), mitochondrial PGAM family member 5 (PGAM5) inhibits Wnt/β-catenin signalling, leading to mitophagy (indirectly determined by mitochondrial membrane potential [MMP]). In addition, cytosolic PGAM activates Wnt/β-catenin signalling, leading to mitochondrial biogenesis (determined by mitochondrial number and mitochondrial DNA [mtDNA] production). This should ensure the removal of dysfunctional mitochondria and concurrent generation of new mitochondria to optimise the mitochondrial population during times of stress. The effect of survival motor neuron (SMN) in this mitochondrial stress pathway is not known but Wnt/β-catenin signalling is a known driver of spinal muscular atrophy (SMA) pathology. 2. Mitochondrial transfer RNAs (tRNAs) are released from the mitochondrial matrix during mitochondrial stress, where they can interact with heterogeneous nuclear ribonucleoprotein (hnRNP)-A1 protein in the cytosol. The downstream effect of this interaction is not known but may involve mitonuclear communication or mitophagy. Alternatively, hypoxia is already known to alter SMN splicing via hnRNP proteins. 3. Ubiquitination of vacuolar protein sorting 13 homolog D (VPS13D) by a ubiquitin-like modifier activating enzyme 1 (UBA1)-mediated mechanism influences mitochondrial size and morphology through fission and fusion mechanisms. 4. HuD and SMN interact to transport mRNAs along the cytoskeleton. HuD has independently been shown to transport mRNA for the mitochondrial fusion protein, mitofusin 2 (MFN2), in pancreatic β cells (a known site of dysfunction in SMA). 5. SMN colocalises with actin-related protein 2 (ARX-2) at mitochondria. Together both proteins are involved in mitochondrial trafficking and distribution. 6. Other SMN interactors (Bcl-2, Tim50) and pathways (stasimon, NCALD) have mitochondrial locations, albeit the direct effect of these proteins and downstream functions (in brackets) has not been determined. Dashed lines indicate pathways that are linked to mitochondrial stress
Paper: Revisiting the role of mitochondria in spinal muscular atrophy. Rachel James, et al. Cell Mol Life Sci. 2021;78(10):4785-4804. PMC8195803, F3
Pathway figure: Revisiting the role of mitochondria in spinal muscular atrophy
